Organism: Chloroherpeton thalassium (strain ATCC 35110 / GB-78)

Member: Triosephosphate isomerase, gene tpiA (Ctha_0537), UniProt B3QV54, EC 5.3.1.1
  D-glyceraldehyde 3-phosphate = dihydroxyacetone phosphate [RHEA:18585]
  Location: Cytoplasm
  Evidence for the pathway: by sequence model

Pathway: gluconeogenesis (carbohydrate biosynthesis) in Chloroherpeton thalassium (strain ATCC 35110 / GB-78).
